Genetic predisposition similarities between NASH and ASH: Identification of new therapeutic targets
Genetic predisposition similarities between NASH and ASH: Identification of new therapeutic targets. Cristiana Bianco, et al. JHEP Rep. 2021 Jun;3(3):100284. PMC8122117, F1

Ethanol metabolism and related mechanisms promoting hepatic lipids accumulation.During alcohol consumption, ethanol is oxidised to acetaldehyde (by the constitutive pathway involving the NAD-dependent ADH) or metabolised at the level of the microsomal system through an inducible NADPH-dependent pathway involving cytochrome P450 (MEOS). Both lead to the formation of acetaldehyde, which is subsequently metabolised to acetic acid by the 2-ADH. ADH, alcohol dehydrogenase; 2-ADH, 2-alcohol dehydrogenase; AMPK, AMP-activated kinase; FFAs, free fatty acids; PPAR-α, peroxisome proliferator-activated receptor a; SREBP-1c, sterol regulatory element-binding protein 1c.

Candidate Homo sapiens genes, from OCR of the figure and alias matching: PRKAA1, PRKAA2, PRKAB1, PRKAB2, PRKAG1, PRKAG2, PRKAG3, DECR1, PPARA, AVP, ADH1A, ADH1B, ADH1C, ADH4, ADH5, ADH6, ADH7, ADHFE1
